Organism: Bos taurus
Type: enzyme
EC: 2.4.2.1
General function: Nucleotide transport and metabolism
Specific function: The purine nucleoside phosphorylases catalyze the phosphorolytic breakdown of the N-glycosidic bond in the beta-(deoxy)ribonucleoside molecules, with the formation of the corresponding free purine bases and pentose-1-phosphate.

Reactions:
Guanosine + Hydrogen phosphate <=> Guanine + Ribose 1-phosphate
Deoxyguanosine + Hydrogen phosphate <=> Guanine + Deoxyribose 1-phosphate
Xanthosine + Hydrogen phosphate <=> Xanthine + Ribose 1-phosphate
Inosine + Hydrogen phosphate <=> Hypoxanthine + Ribose 1-phosphate
Deoxyinosine + Hydrogen phosphate <=> Hypoxanthine + Deoxyribose 1-phosphate
Adenosine + Hydrogen phosphate <=> Adenine + Ribose 1-phosphate
Deoxyadenosine + Hydrogen phosphate <=> Adenine + Deoxyribose 1-phosphate
Niacinamide + Ribose-1-arsenate => Nicotinamide riboside + Hydrogen phosphate

Pathways:
Purine Metabolism (SMP0087239); Purine nucleoside salvage

Associated metabolites:
Purine; Ribose 1-phosphate

Protein: Purine nucleoside phosphorylase (gene NP, UniProt P55859, BMDBP00698)